Organism: Homo sapiens
Source: HPA subcellular, main location

Members (8):
1. CPNE2, HSCB, LRIT3, MBTPS2, MUL1, PDP1, PLK2, RAD51C

Category: Cytosol;Mitochondria;Nucleoplasm